MVP: innate immunity interactions
Curated in InnateDB. Organism: Homo sapiens.

HIF1A interacts with MVP (physical association). coimmunoprecipitation, epithelial cell, renal cell carcinoma cell, PMID 20175781
MVP interacts with EGR1 (physical association; MVP dna). chromatin immunoprecipitation assay, prostate cancer cell line, PMID 19032775